EC 1.1.1.1: alcohol dehydrogenase (BRENDA) (part 25 of 39)

kcat (continued):
- 12.4 s-1 for Cyclohexanol (mutant enzyme W95L/N249Y, in 0.1 M glycine-NaOH buffer (pH 10.5), at 65°C); Saccharolobus solfataricus [Pennacchio 2009]
- 123 s-1 for ethanol (wild-type enzyme Adh 1); Equus caballus [Weinhold 1995]
- 13.1 s-1 for benzaldehyde (mutant enzyme W95L/N249Y, in 0.1 M glycine-NaOH buffer (pH 10.5), at 65°C); Saccharolobus solfataricus [Pennacchio 2009]
- 13.3 s-1 for 1-Hexanol (mutant enzyme W95L/N249Y, in 0.1 M glycine-NaOH buffer (pH 10.5), at 65°C); Saccharolobus solfataricus [Pennacchio 2009]
- 13.5 s-1 for (R)-alpha-tetralol (65°C, pH 8.0); Sulfolobus acidocaldarius [Pennacchio 2010a]
- 13.5 s-1 for (R)-alpha-tetralol (pH 8.0, 65°C); Sulfolobus acidocaldarius [Pennacchio 2010a]
- 13.7 s-1 for (S)-1-indanol (65°C, pH 8.0); Sulfolobus acidocaldarius [Pennacchio 2010a]
- 13.7 s-1 for (S)-1-indanol (pH 8.0, 65°C); Sulfolobus acidocaldarius [Pennacchio 2010a]
- 13.7 s-1 for acetoin (pH 6.0, 70°C); Thermococcus kodakarensis [Wu 2013]
- 133 s-1 for cinnamyl alcohol (wild-type enzyme Adh 1); Equus caballus [Weinhold 1995]
- 14 s-1 for benzyl alcohol (mutant Y25A, pH 7.0, 30°C); Geobacillus stearothermophilus [Nagel 2013]
- 14.5 s-1 for benzyl alcohol (carboxymethylated enzyme, at 55°C); Saccharolobus solfataricus [Raia 1996]
- 142 s-1 for ethanol (pH 7.0, temperature not specified in the publication); Kluyveromyces marxianus [Liang 2014]
- 143 s-1 for ethanol (in 50 mM Tris-HCl, pH 8.0 at 25°C); Saccharomyces cerevisiae [Devi 2009]
- 145 s-1 for 4-chloroacetophenone (pH 6.0, 37°C, recombinant enzyme expressed from Hansenula polymorpha); Rhodococcus ruber [Giersberg 2012]
- 15 s-1 for 2,3-Butanediol (45°C, pH 8.8, cosubstrate: NAD+, mutant enzyme K249G/H255R); Pyrococcus furiosus [Campbell 2010]
- 15 s-1 for NAD+ (45°C, pH 8.8, cosubstrate: 2,3-butanediol, mutant enzyme K249G/H255R); Pyrococcus furiosus [Campbell 2010]
- 15.1 s-1 for 1-butanol (mutant enzyme W95L/N249Y, in 0.1 M glycine-NaOH buffer (pH 10.5), at 65°C); Saccharolobus solfataricus [Pennacchio 2009]
- 15.44 s-1 for glycolaldehyde (pH 7.0, 30°C, with NADH); Saccharomyces cerevisiae [Ouyang 2021]
- 15.6 s-1 for NADH (cosubstrate acetoin, pH 6.0, 70°C); Thermococcus kodakarensis [Wu 2013]
- 15.7 s-1 for 1-propanol (mutant enzyme W95L/N249Y, in 0.1 M glycine-NaOH buffer (pH 10.5), at 65°C); Saccharolobus solfataricus [Pennacchio 2009]
- 15.9 s-1 for Cyclohexanol (mutant enzyme N249Y, at 65°C); Saccharolobus solfataricus [Giordano 1999]
- 153 s-1 for NADH (cosubstrate butanal, pH 7.0, 30°C); Mycobacterium sp. [Takeda 2014]
- 158 s-1 for ethanol (pH 7.0, temperature not specified in the publication); Kluyveromyces marxianus [Liang 2014]
- 16 s-1 for 3-Methoxybenzyl alcohol (carboxymethylated enzyme, at 55°C); Saccharolobus solfataricus [Raia 1996]
- 16 s-1 for Pentanol; Homo sapiens [Kedishvili 1995]
- 16.3 s-1 for 1-Pentanol (mutant enzyme W95L/N249Y, in 0.1 M glycine-NaOH buffer (pH 10.5), at 65°C); Saccharolobus solfataricus [Pennacchio 2009]
- 16.6 s-1 for 1-propanol (mutant enzyme N249Y, at 65°C); Saccharolobus solfataricus [Giordano 1999]
- 16.6 s-1 for isoborneol (65°C, pH 10.5); Sulfolobus acidocaldarius [Pennacchio 2013a]
- 16.7 s-1 for acetaldehyde (pyrazole-sensitive enzyme, pH 7.0); Saimiri sciureus [Dafeldecker 1981a]
- 16.8 s-1 for 4-methoxybenzyl alcohol (mutant enzyme W95L/N249Y, in 0.1 M glycine-NaOH buffer (pH 10.5), at 65°C); Saccharolobus solfataricus [Pennacchio 2009]
- 160.8 s-1 for ethanol (40°C, pH 9.0); Flavobacterium frigidimaris [Kazuoka 2007]
- 1645.7 s-1 for NADH (cosubstrate acetaldehyde, pH 8, 60°C); Geobacillus thermodenitrificans [Liu 2009]
- 17 s-1 for octanal (enzyme form ADH-3); Coturnix coturnix [Nussrallah 1989]
- 17.1 s-1 for 1-phenyl-1,2-propandione (pH 10.5, 65°C); Thermus thermophilus [Pennacchio 2008]
- 17.1 s-1 for 1-phenyl-1,2-propanedione (65°C); Thermus thermophilus [Pennacchio 2008]
- 17.2 s-1 for Propanol; Homo sapiens [Kedishvili 1995]
- 17.3 s-1 for NADH (cosubstrate acetoin, pH 6.0, 70°C); Thermococcus kodakarensis [Wu 2013]
- 18.1 s-1 for Isobutyraldehyde (mutant enzyme W95L/N249Y, in 0.1 M glycine-NaOH buffer (pH 10.5), at 65°C); Saccharolobus solfataricus [Pennacchio 2009]
- 18.4 s-1 for Pentanol (mutant enzyme W54L); Equus caballus [Weinhold 1995]
- 18.5 s-1 for NAD+ (carboxymethylated enzyme, at 55°C); Saccharolobus solfataricus [Raia 1996]
- 18.6 s-1 for 4-Methyl-1-pentanol (mutant enzyme W54L); Equus caballus [Weinhold 1995]
- 18.65 s-1 for glycolaldehyde (pH 7.0, 30°C); Saccharomyces cerevisiae [Wang 2017]
- 18.9 s-1 for trans-cinnamaldehyde (mutant enzyme W95L/N249Y, in 0.1 M glycine-NaOH buffer (pH 10.5), at 65°C); Saccharolobus solfataricus [Pennacchio 2009]
- 19.3 s-1 for NAD+ (65°C, pH 10.5); Sulfolobus acidocaldarius [Pennacchio 2013a]
- 19.5 s-1 for Hexanol; Homo sapiens [Kedishvili 1995]
- 19.7 s-1 for Butyraldehyde (mutant enzyme W95L/N249Y, in 0.1 M glycine-NaOH buffer (pH 10.5), at 65°C); Saccharolobus solfataricus [Pennacchio 2009]
- 19.7 s-1 for Butyraldehyde (wild type enzyme, in 0.1 M glycine-NaOH buffer (pH 10.5), at 65°C); Saccharolobus solfataricus [Pennacchio 2009]
- 194 s-1 for NADP+ (pH 8.0, 55°C); Yokenella sp. [Ying 2014]
- 195 s-1 for n-butanol (wild-type, pH 8.0, 60°C); Geobacillus stearothermophilus [Kirmair 2015]
- 2 s-1 for (R)-2-butanol; Equus caballus [Adolph 1991]
- 2 s-1 for 1-Hexanol (wild type enzyme, in 0.1 M glycine-NaOH buffer (pH 10.5), at 65°C); Saccharolobus solfataricus [Pennacchio 2009]
- 2 s-1 for 3-bromobenzyl alcohol (carboxymethylated enzyme, at 55°C); Saccharolobus solfataricus [Raia 1996]
- 2 s-1 for butan-1-ol (cosubstrate NAD+, pH 7.0, 30°C); Mycobacterium sp. [Takeda 2014]
- 2 s-1 for NADH (carboxymethylated enzyme, at 55°C); Saccharolobus solfataricus [Raia 1996]
- 2-8 s-1 for NADH (65°C, pH 5.5); Sulfolobus acidocaldarius [Pennacchio 2010a]
- 2-8 s-1 for NADH (pH 5.5, 65°C); Sulfolobus acidocaldarius [Pennacchio 2010a]
- 2.03 s-1 for Cyclohexanol; Mesocricetus auratus [Keung 1988]
- 2.05 s-1 for 3-oxo-5beta-androstan-17beta-ol; Equus caballus [Ryzewski 1977]
- 2.1 s-1 for (S)-alpha-tetralol (65°C, pH 8.0); Sulfolobus acidocaldarius [Pennacchio 2010a]
- 2.1 s-1 for (S)-alpha-tetralol (pH 8.0, 65°C); Sulfolobus acidocaldarius [Pennacchio 2010a]
- 2.1 s-1 for 2,3-Butanediol (pH 8.8, 45°C, mutant enzyme G211InsA, cofactor: NADP+); Pyrococcus furiosus [Solanki 2017]
- 2.1 s-1 for 2,3-Butanediol (pH 8.8, 45°C, mutant enzyme G211InsS, cofactor: NADP+); Pyrococcus furiosus [Solanki 2017]
- 2.1 s-1 for NADP+ (pH 8.8, 45°C, mutant enzyme G211InsA); Pyrococcus furiosus [Solanki 2017]
- 2.1 s-1 for NADP+ (pH 8.8, 45°C, mutant enzyme G211InsS); Pyrococcus furiosus [Solanki 2017]
- 2.1 s-1 for trans-cinnamaldehyde (wild type enzyme, in 0.1 M glycine-NaOH buffer (pH 10.5), at 65°C); Saccharolobus solfataricus [Pennacchio 2009]
- 2.17 s-1 for (S)-2-butanol; Homo sapiens [Kedishvili 1995]
- 2.17 s-1 for 3-methylcyclohexanone; Saccharolobus solfataricus [Rella 1987]
- 2.2 s-1 for 1-propanol (carboxymethylated enzyme, at 55°C); Saccharolobus solfataricus [Raia 1996]
- 2.2 s-1 for 12-hydroxydodecanoate (isoenzyme BB-ADH); Mesocricetus auratus [Keung 1996]
- 2.26 s-1 for 3-Pentanol; Equus caballus [Adolph 1991]
- 2.33 s-1 for 1-Octanol (isoenzyme ADH-2, pH 10.0); Rattus norvegicus [Julia 1987]
- 2.35 s-1 for ethyl benzoylformate (65°C, pH 5.5); Sulfolobus acidocaldarius [Pennacchio 2010a]
- 2.35 s-1 for n-Hexanol (isoenzyme BB-ADH); Mesocricetus auratus [Keung 1996]
- 2.4 s-1 for Cyclohexanol (isoenzyme AA-ADH); Mesocricetus auratus [Keung 1996]
- 2.43 s-1 for 12-hydroxydodecanoate; Mesocricetus auratus [Keung 1988]
- 2.47 s-1 for ethanol (in the presence of 0.025 mM Cu2+, at pH 9.5 and 37°C); Bacillus subtilis [Ashraf 2017b]
- 2.5 s-1 for 1-Pentanol (wild type enzyme, in 0.1 M glycine-NaOH buffer (pH 10.5), at 65°C); Saccharolobus solfataricus [Pennacchio 2009]
- 2.5 s-1 for 1-propanol (wild type enzyme, in 0.1 M glycine-NaOH buffer (pH 10.5), at 65°C); Saccharolobus solfataricus [Pennacchio 2009]
- 2.5 s-1 for 3,4-dihydro-retinol (pH 7.5, 25°C, isozyme ADH4); Homo sapiens [Martras 2004a]
- 2.5 s-1 for acetaldehyde (pH 7.0, 30°C); Citrobacter sp. S-77 [Tsuji 2016b]
- 2.5 s-1 for all-trans-retinal (reduction with NADH); Equus caballus [Pocker 1996]
- 2.5 s-1 for ethanol (per active site); Homo sapiens [Woronick 1975]
- 2.5 s-1 for NAD+ (mutant Y25A/W49F/W167Y, 30°C, pH not specified in the publication); Geobacillus stearothermophilus [Meadows 2014]
- 2.5 s-1 for NAD+ (mutant Y25A/W49F/W87F/V260A, 30°C, pH not specified in the publication); Geobacillus stearothermophilus [Meadows 2014]
- 2.52 s-1 for benzyl alcohol (enzyme form ADH-3); Coturnix coturnix [Nussrallah 1989]
- 2.58 s-1 for n-butanol (isoenzymee BB-ADH); Mesocricetus auratus [Keung 1996]
- 2.6 s-1 for (S)-2-pentanol (wild type enzyme, in 0.1 M glycine-NaOH buffer (pH 10.5), at 65°C); Saccharolobus solfataricus [Pennacchio 2009]
- 2.6 s-1 for 1-propanol (wild type enzyme, at 65°C); Saccharolobus solfataricus [Giordano 1999]
- 2.6 s-1 for 2,3-Butanediol (pH 8.8, 45°C, wild-type enzyme, cofactor: NAD+); Pyrococcus furiosus [Solanki 2017]
- 2.6 s-1 for NAD+ (pH 8.8, 45°C, wild-type enzyme); Pyrococcus furiosus [Solanki 2017]
- 2.63 s-1 for methylcrotonyl alcohol (isoenzyme BB-ADH); Mesocricetus auratus [Keung 1996]
- 2.77 s-1 for 12-hydroxydodecanoate (isoenzyme AA-ADH); Mesocricetus auratus [Keung 1996]
- 2.8 s-1 for n-Hexanol (isoenzyme AA-ADH); Mesocricetus auratus [Keung 1996]
- 2.83 s-1 for 1-Octanol; Homo sapiens [Dafeldecker 1986]
- 2.83 s-1 for 2-deoxy-D-ribose; Homo sapiens [Ditlow 1984]
- 2.83 s-1 for 4-hydroxy-retinol (pH 7.5, 25°C, isozyme ADH1B2); Homo sapiens [Martras 2004a]
- 2.83 s-1 for ethanol (isoenzyme AA-ADH); Mesocricetus auratus [Keung 1996]
- 2.9 s-1 for 4-methoxybenzyl alcohol (wild type enzyme, in 0.1 M glycine-NaOH buffer (pH 10.5), at 65°C); Saccharolobus solfataricus [Pennacchio 2009]
- 2.92 s-1 for pentan-1-ol (enzyme form ADH-3); Coturnix coturnix [Nussrallah 1989]
- 2.92 s-1 for pentan-3-ol; Saccharolobus solfataricus [Rella 1987]
- 2.95 s-1 for 12-hydroxydodecanoate; Homo sapiens [Kedishvili 1995]
- 20 s-1 for 12-hydroxydodecanoate (isoenzyme ADH-1, pH 10.0); Rattus norvegicus [Julia 1987]
- 20 s-1 for 4-oxo-retinal (pH 7.5, 25°C, isozyme ADH4); Homo sapiens [Martras 2004a]
- 20 s-1 for benzyl alcohol (mutant enzyme W95L/N249Y, in 0.1 M glycine-NaOH buffer (pH 10.5), at 65°C); Saccharolobus solfataricus [Pennacchio 2009]
- 20.5 s-1 for 4-methoxybenzaldehyde (mutant enzyme N249Y, at 65°C); Saccharolobus solfataricus [Giordano 1999]
- 20.5 s-1 for 4-methoxybenzyl alcohol (carboxymethylated enzyme, at 55°C); Saccharolobus solfataricus [Raia 1996]
- 202 s-1 for phenylacetaldehyde (pH 6.0, 37°C, recombinant enzyme expressed from Saccharomyces cerevisiae); Rhodococcus ruber [Giersberg 2012]
- 21 s-1 for NAD+ (Km above 50 mM, mutant enzyme W95L/N249Y, in 0.1 M glycine-NaOH buffer (pH 10.5), at 65°C); Saccharolobus solfataricus [Pennacchio 2009]
- 21.7 s-1 for benzyl alcohol (mutant enzyme N249Y, at 65°C); Saccharolobus solfataricus [Giordano 1999]
- 211 s-1 for acetophenone (pH 6.0, 37°C, recombinant enzyme expressed from Hansenula polymorpha); Rhodococcus ruber [Giersberg 2012]
- 213 s-1 for 2-Buten-1-ol (isoenzyme ADH-1, pH 10.0); Rattus norvegicus [Julia 1987]
- 215 s-1 for ethanol (recombinant isozyme ADH4, pH 10.5, 25°C); Mus musculus [Martras 2004b]
- 22 s-1 for isatin (65°C, pH 5.5); Sulfolobus acidocaldarius [Pennacchio 2010a]
- 22 s-1 for isatin (pH 5.5, 65°C); Sulfolobus acidocaldarius [Pennacchio 2010a]
- 23.9 s-1 for Hexanol (mutant enzyme W54L); Equus caballus [Weinhold 1995]
- 230 s-1 for 4-chloroacetophenone (pH 6.0, 37°C, recombinant enzyme expressed from Saccharomyces cerevisiae); Rhodococcus ruber [Giersberg 2012]
- 24.9 s-1 for benzyl alcohol (wild-type, pH 7.0, 30°C); Geobacillus stearothermophilus [Nagel 2013]
- 25.3 s-1 for NADH (mutant enzyme N249Y, at 65°C, in the presence of benzaldehyde); Saccharolobus solfataricus [Giordano 1999]
- 25.5 s-1 for 2,2,2-trifluoroacetophenone (65°C); Thermus thermophilus [Pennacchio 2008]
- 25.5 s-1 for 2,2,2-trifluoroacetophenone (pH 10.5, 65°C); Thermus thermophilus [Pennacchio 2008]
- 25.5 s-1 for 4-methoxybenzyl alcohol (mutant enzyme N249Y, at 65°C); Saccharolobus solfataricus [Giordano 1999]
- 25.5 s-1 for benzaldehyde (mutant enzyme N249Y, at 65°C); Saccharolobus solfataricus [Giordano 1999]
- 251.3 s-1 for ethanol (10°C, pH 9.0); Saccharomyces cerevisiae [Kazuoka 2007]
- 259 s-1 for acetophenone (pH 6.0, 37°C, recombinant enzyme expressed from Saccharomyces cerevisiae); Rhodococcus ruber [Giersberg 2012]
- 26 s-1 for ethyl 3-methyl-2-oxobutyrate (65°C, pH 5.0); Sulfolobus acidocaldarius [Pennacchio 2013a]
- 26.2 s-1 for NADH (65°C, pH 5.0); Sulfolobus acidocaldarius [Pennacchio 2013a]
- 262.3 s-1 for ethanol (50°C, pH 9.0); Flavobacterium frigidimaris [Kazuoka 2007]
- 264 s-1 for phenylacetaldehyde (pH 6.0, 37°C, recombinant enzyme expressed from Hansenula polymorpha); Rhodococcus ruber [Giersberg 2012]
- 27.6 s-1 for 12-hydroxylauric acid methyl ester (wild-type, pH 8.0, 60°C); Geobacillus stearothermophilus [Kirmair 2015]
- 28.7 s-1 for Propanol (mutant enzyme W54L); Equus caballus [Weinhold 1995]
- 283 s-1 for acetaldehyde (pH 7.0, temperature not specified in the publication); Kluyveromyces marxianus [Liang 2014]
- 287 s-1 for 2-propanol (pH 7.7, 60°C); Geobacillus stearothermophilus [Pennacchio 2013b]
- 288 s-1 for acetophenone (pH 6.0, 37°C, recombinant enzyme expressed from Arxula adeninivorans); Rhodococcus ruber [Giersberg 2012]
- 29 s-1 for Isobutyraldehyde (wild type enzyme, in 0.1 M glycine-NaOH buffer (pH 10.5), at 65°C); Saccharolobus solfataricus [Pennacchio 2009]
- 29.5 s-1 for benzaldehyde; Equus caballus [Ryzewski 1977]
- 29.6 s-1 for Hexanol (wild-type enzyme Adh 1); Equus caballus [Weinhold 1995]
- 3 s-1 for methylcrotonyl alcohol (isoenzyme AA-ADH); Mesocricetus auratus [Keung 1996]
- 3 s-1 for NAD+ (mutant W49F/W87F, 30°C, pH not specified in the publication); Geobacillus stearothermophilus [Meadows 2014]
- 3.03 s-1 for 1-Hexanol; Mesocricetus auratus [Keung 1988]
- 3.03 s-1 for 12-hydroxydodecanoate; Homo sapiens [Wagner 1984]
- 3.1 s-1 for 1-butanol (wild type enzyme, in 0.1 M glycine-NaOH buffer (pH 10.5), at 65°C); Saccharolobus solfataricus [Pennacchio 2009]
- 3.1 s-1 for 1-phenyl-1,2-propanedione (65°C, pH 5.5); Sulfolobus acidocaldarius [Pennacchio 2010a]
- 3.1 s-1 for 3-Methoxybenzaldehyde (65°C); Thermus thermophilus [Pennacchio 2008]
- 3.1 s-1 for 4-methoxybenzaldehyde (pH 6.0, 65°C); Thermus thermophilus [Pennacchio 2008]
- 3.1 s-1 for ethanol (wild type enzyme, in 0.1 M glycine-NaOH buffer (pH 10.5), at 65°C); Saccharolobus solfataricus [Pennacchio 2009]
- 3.1 s-1 for methanol; Saccharolobus solfataricus [Rella 1987]
- 3.17 s-1 for Octanol (pH and temperature not specified in the publication); Scyliorhinus canicula [Cederlund 2011]
- 3.2 s-1 for 2',3',4',5',6'-pentafluoroacetophenone (65°C, pH 5.0); Sulfolobus acidocaldarius [Pennacchio 2013a]
- 3.2 s-1 for ethanol (pH 7.0, 30°C); Citrobacter sp. S-77 [Tsuji 2016b]
- 3.3 s-1 for 4-methoxybenzaldehyde (wild type enzyme, at 65°C); Saccharolobus solfataricus [Giordano 1999]
- 3.3 s-1 for 4-methoxybenzyl alcohol (wild type enzyme, at 65°C); Saccharolobus solfataricus [Giordano 1999]
- 3.33 s-1 for acetaldehyde (pyrazole-insensitive enzyme, pH 7.0); Saimiri sciureus [Dafeldecker 1981a]
- 3.33 s-1 for n-butanol (isoenzyme AA-ADH); Mesocricetus auratus [Keung 1996]
- 3.33 s-1 for octanal; Homo sapiens [Wagner 1984]
- 3.38 s-1 for ethanol (isoenzyme BB-ADH); Mesocricetus auratus [Keung 1996]
- 3.4 s-1 for NAD+ (mutant W49F/W167Y, 30°C, pH not specified in the publication); Geobacillus stearothermophilus [Meadows 2014]
- 3.4 s-1 for NAD+ (wild type enzyme, at 65°C, in the presence of benzyl alcohol); Saccharolobus solfataricus [Giordano 1999]
- 3.4 s-1 for NAD+ (wild type enzyme, in 0.1 M glycine-NaOH buffer (pH 10.5), at 65°C); Saccharolobus solfataricus [Pennacchio 2009]
- 3.5 s-1 for 4-bromobenzyl alcohol (carboxymethylated enzyme, at 55°C); Saccharolobus solfataricus [Raia 1996]
- 3.5 s-1 for benzaldehyde (in 50 mM Tris-HCl (pH 7.5) containing 0.2 mM NADH + H+, at 65°C); Saccharolobus solfataricus [Raia 2001]
- 3.5 s-1 for benzaldehyde (native enzyme, at 55°C); Saccharolobus solfataricus [Raia 1996]
- 3.53 s-1 for 1-Pentanol (isoenzyme ADH-2, pH 10.0); Rattus norvegicus [Julia 1987]
- 3.55 s-1 for butan-2-ol; Saccharolobus solfataricus [Rella 1987]
- 3.55 s-1 for Cyclohexanol (enzyme form ADH-3); Coturnix coturnix [Nussrallah 1989]
- 3.6 s-1 for benzyl alcohol (wild type enzyme, at 65°C); Saccharolobus solfataricus [Giordano 1999]
- 3.6 s-1 for benzyl alcohol (wild type enzyme, in 0.1 M glycine-NaOH buffer (pH 10.5), at 65°C); Saccharolobus solfataricus [Pennacchio 2009]
- 3.7 s-1 for NAD+ (65°C, pH 8.0); Sulfolobus acidocaldarius [Pennacchio 2010a]
- 3.7 s-1 for NAD+ (pH 8.0, 65°C); Sulfolobus acidocaldarius [Pennacchio 2010a]
- 3.8 s-1 for 3-methylcyclohexanone (65°C, pH 5.5); Sulfolobus acidocaldarius [Pennacchio 2010a]
- 3.8 s-1 for benzyl alcohol (mutant A25Y, pH 7.0, 30°C); Moraxella sp. [Nagel 2013]
- 3.82 s-1 for pentan2-ol; Saccharolobus solfataricus [Rella 1987]
- 3.83 s-1 for 12-hydroxydodecanoate (isoenzyme ADH-12, pH 10.0); Rattus norvegicus [Julia 1987]
- 3.83 s-1 for ethanol (isoenzyme gamma1,gamma1); Homo sapiens [Wagner 1983]
- 3.83 s-1 for Hexanol (recombinant isozyme ADH1, pH 10.5, 25°C); Mus musculus [Martras 2004b]
- 3.97 s-1 for ethyl pyruvate (pH 6.5, 50°C, recombinant enzyme); Carboxydothermus hydrogenoformans [Zhou 2013]
- 30 s-1 for NADP+ (cosubstrate 2,3-butanediol, pH 9.0, 70°C); Thermococcus kodakarensis [Wu 2013]
- 30.7 s-1 for ethanol; Homo sapiens [Kedishvili 1995]
- 30.8 s-1 for Hexanol (recombinant isozyme ADH4, pH 7.5, 25°C); Mus musculus [Martras 2004b]
- 30.8 s-1 for NAD+ (cosubstrate 2,3-butanediol, pH 9.0, 70°C); Thermococcus kodakarensis [Wu 2013]
- 3000 s-1 for ethanol (pH 9.0, 22°C, recombinant enzyme); Ogataea angusta [Suwannarangsee 2012]
- 303 s-1 for phenylacetaldehyde (pH 6.0, 37°C, recombinant enzyme expressed from Arxula adeninivorans); Rhodococcus ruber [Giersberg 2012]
- 305 s-1 for ethanol (wild-type, pH 8.0, 60°C); Geobacillus stearothermophilus [Kirmair 2015]
- 308 s-1 for 12-oxolauric acid methyl ester (wild-type, pH 8.0, 60°C); Geobacillus stearothermophilus [Kirmair 2015]
- 308 s-1 for ethanol (wild-type enzyme Adh 1); Equus caballus [Weinhold 1995]
- 31.5 s-1 for ethanol (recombinant His-tagged wild-type enzyme, pH 7.5, temperature not specified in the publication); Arabidopsis thaliana [Dumont 2018]
- 31.8 s-1 for acetaldehyde; Equus caballus [Ryzewski 1977]
- 313.14 s-1 for acetaldehyde (pH 7.0, 30°C, with NADH); Saccharomyces cerevisiae [Ouyang 2021]
- 317 s-1 for capronaldehyde (pH 6.0, 37°C, recombinant enzyme expressed from Arxula adeninivorans); Rhodococcus ruber [Giersberg 2012]
- 32.7 s-1 for butanol (mutant enzyme W54L); Equus caballus [Weinhold 1995]
- 326 s-1 for NADH (wild-type, pH 8.0, 60°C); Geobacillus stearothermophilus [Kirmair 2015]
- 33 s-1 for ethanol (pH 7.0, temperature not specified in the publication); Kluyveromyces marxianus [Liang 2014]
- 33 s-1 for NAD+ (pH 7.7, 60°C); Geobacillus stearothermophilus [Pennacchio 2013b]
- 34.2 s-1 for 4-hydroxy-retinol (pH 7.5, 25°C, isozyme ADH4); Homo sapiens [Martras 2004a]
- 34.2 s-1 for NAD+ (wild-type, pH 8.0, 60°C); Geobacillus stearothermophilus [Kirmair 2015]
- 34.3 s-1 for 12-hydroxylauric acid methyl ester (mutant C257L, pH 8.0, 60°C); Geobacillus stearothermophilus [Kirmair 2015]
- 34.8 s-1 for butanol; Homo sapiens [Kedishvili 1995]
- 34.8 s-1 for NADH (mutant enzyme W95L/N249Y, in 0.1 M glycine-NaOH buffer (pH 10.5), at 65°C); Saccharolobus solfataricus [Pennacchio 2009]
- 35.4 s-1 for Butyraldehyde; Equus caballus [Ryzewski 1977]
- 35.7 s-1 for 1-phenylethanol (pH 9.0, 70°C); Thermococcus kodakarensis [Wu 2013]
- 350 s-1 for acetaldehyde (alcohol dehydrogenase domain, 60°C, pH 6.0, presence of 0.1 mM Zn2+); Parageobacillus thermoglucosidasius [Extance 2013]
- 3500 s-1 for acetaldehyde (pH 6.0, 22°C, recombinant enzyme); Ogataea angusta [Suwannarangsee 2012]
- 36.9 s-1 for furfural (pH 7.0, 30°C, with NADH); Saccharomyces cerevisiae [Ouyang 2021]
- 360 s-1 for benzaldehyde (pH 6.5, 65°C); Yokenella sp. [Ying 2014]
- 365 s-1 for ethanol (mutant C257L, pH 8.0, 60°C); Geobacillus stearothermophilus [Kirmair 2015]
- 38.1 s-1 for methyl oxo(phenyl)acetate (pH 10.5, 65°C); Thermus thermophilus [Pennacchio 2008]
- 38.1 s-1 for methylbenzoylformate (65°C); Thermus thermophilus [Pennacchio 2008]
- 380 s-1 for 4-amino-1-butanol (pH 9.0, 25°C, recombinant enzyme); Equus caballus [Huang 2018]
- 39.9 s-1 for ethanol (10°C, pH 9.0); Flavobacterium frigidimaris [Kazuoka 2007]
- 4 s-1 for 12-hydroxydodecanoate; Homo sapiens [Ditlow 1984]
- 4 s-1 for 2,3-Butanediol (pH 8.8, 45°C, mutant enzyme G211S, cofactor: NAD+); Pyrococcus furiosus [Solanki 2017]
- 4 s-1 for ethanol (isoenzyme alpha,gamma1); Homo sapiens [Wagner 1983]
- 4 s-1 for NAD+ (pH 8.8, 45°C, mutant enzyme G211S); Pyrococcus furiosus [Solanki 2017]
- 4.03 s-1 for propan-1-ol; Saccharolobus solfataricus [Rella 1987]
- 4.08 s-1 for n-Hexanol (isoenzyme TT-ADH); Mesocricetus auratus [Keung 1996]
- 4.1 s-1 for ethanol (mutant enzyme W95L/N249Y, in 0.1 M glycine-NaOH buffer (pH 10.5), at 65°C); Saccharolobus solfataricus [Pennacchio 2009]
- 4.33 s-1 for Octanol (isoenzyme alpha,gamma1); Homo sapiens [Wagner 1983]
- 4.4 s-1 for cycloheptanol (65°C, pH 8.0); Sulfolobus acidocaldarius [Pennacchio 2010a]
- 4.4 s-1 for cycloheptanol (pH 8.0, 65°C); Sulfolobus acidocaldarius [Pennacchio 2010a]
- 4.42 s-1 for ethanol (recombinant isozyme ADH1, pH 10.5, 25°C); Mus musculus [Martras 2004b]
- 4.5 s-1 for ethanol (pH 7.0, temperature not specified in the publication); Kluyveromyces marxianus [Liang 2014]
- 4.5 s-1 for ethylene glycol; Pseudomonas aeruginosa [Levin 2004]
- 4.5 s-1 for NADH (in 50 mM Tris-HCl (pH 7.5) containing 0.25 mM benzaldehyde, at 65°C); Saccharolobus solfataricus [Raia 2001]
- 4.5 s-1 for NADH (native enzyme, at 55°C); Saccharolobus solfataricus [Raia 1996]
- 4.6 s-1 for 4-nitrobenzaldehyde (in 50 mM Tris-HCl (pH 7.5) containing 0.2 mM NADH + H+, at 65°C); Saccharolobus solfataricus [Raia 2001]
- 4.6 s-1 for 4-nitrobenzaldehyde (native enzyme, at 55°C); Saccharolobus solfataricus [Raia 1996]
- 4.67 s-1 for benzyl alcohol (isoenzyme alpha,gamma1); Homo sapiens [Wagner 1983]
- 4.67 s-1 for NAD+ (enzyme form ADH-2); Coturnix coturnix [Nussrallah 1989]
- 4.7 s-1 for 2,3-Butanediol (45°C, pH 8.8, cosubstrate: NADP+, mutant enzyme K249G/H255R); Pyrococcus furiosus [Campbell 2010]
- 4.7 s-1 for NADP+ (45°C, pH 8.8, cosubstrate: 2,3-butanediol, mutant enzyme K249G/H255R); Pyrococcus furiosus [Campbell 2010]
- 4.75 s-1 for 2-butanol; Mesocricetus auratus [Keung 1988]
- 4.8 s-1 for (S)-2-butanol (mutant enzyme W95L/N249Y, in 0.1 M glycine-NaOH buffer (pH 10.5), at 65°C); Saccharolobus solfataricus [Pennacchio 2009]
- 4.92 s-1 for ethanol (enzyme form ADH-2); Coturnix coturnix [Nussrallah 1989]
- 404.8 s-1 for acetaldehyde (pH 8, 60°C); Geobacillus thermodenitrificans [Liu 2009]
- 405 s-1 for (2E)-but-2-enal (pH 6.5, 65°C); Yokenella sp. [Ying 2014]
- 41.3 s-1 for ethanol (recombinant isozyme ADH4, pH 7.5, 25°C); Mus musculus [Martras 2004b]
- 41.9 s-1 for propionaldehyde; Equus caballus [Ryzewski 1977]
- 410 s-1 for capronaldehyde (pH 6.0, 37°C, recombinant enzyme expressed from Hansenula polymorpha); Rhodococcus ruber [Giersberg 2012]
- 418 s-1 for Valeraldehyde (pH 6.0, 37°C, recombinant enzyme expressed from Saccharomyces cerevisiae); Rhodococcus ruber [Giersberg 2012]
- 43 s-1 for cinnamyl alcohol (pH 7.7, 60°C); Geobacillus stearothermophilus [Pennacchio 2013b]
- 43 s-1 for NADH (pH 7.7, 60°C); Geobacillus stearothermophilus [Pennacchio 2013b]
- 43.8 s-1 for 2,3-Butanediol (pH 9.0, 70°C); Thermococcus kodakarensis [Wu 2013]
- 43.9 s-1 for NADP+ (cosubstrate ethanol, pH 8, 60°C); Geobacillus thermodenitrificans [Liu 2009]
- 432 s-1 for 4-chloroacetophenone (pH 6.0, 37°C, recombinant enzyme expressed from Arxula adeninivorans); Rhodococcus ruber [Giersberg 2012]
- 432 s-1 for Valeraldehyde (pH 6.0, 37°C, recombinant enzyme expressed from Arxula adeninivorans); Rhodococcus ruber [Giersberg 2012]
- 432.3 s-1 for ethanol (20°C, pH 9.0); Saccharomyces cerevisiae [Kazuoka 2007]
- 433 s-1 for NADPH (pH 6.5, 65°C); Yokenella sp. [Ying 2014]
- 443.1 s-1 for NAD+ (cosubstrate ethanol, pH 8, 60°C); Geobacillus thermodenitrificans [Liu 2009]
- 45.7 s-1 for 1-Indanol (65°C); Thermus thermophilus [Pennacchio 2008]
- 474.9 s-1 for ethanol (60°C, pH 9.0); Flavobacterium frigidimaris [Kazuoka 2007]
- 48.1 s-1 for alpha-tetralol (65°C); Thermus thermophilus [Pennacchio 2008]
- 48.8 s-1 for 1-butanol (isoenzyme ADH-1, pH 10.0); Rattus norvegicus [Julia 1987]
- 48.8 s-1 for 1-Pentanol (isoenzyme ADH-1, pH 10.0); Rattus norvegicus [Julia 1987]
- 5.1 s-1 for NAD+ (mutant Y25A, 30°C, pH not specified in the publication); Geobacillus stearothermophilus [Meadows 2014]
- 5.3 s-1 for 1-phenyl-1,2-propanedione (65°C, pH 5.0); Sulfolobus acidocaldarius [Pennacchio 2013a]
- 5.4 s-1 for acetaldehyde (70°C, pH 9.0, 50 mM Tris-HCl, 4 M NaCl); Natronomonas pharaonis [Cao 2008]
- 5.5 s-1 for benzyl alcohol (mutant W87A, pH 7.0, 30°C); Geobacillus stearothermophilus [Nagel 2013]
- 5.8 s-1 for propan-2-ol (mutant enzyme W54L); Equus caballus [Weinhold 1995]

References:
[Dafeldecker 1986] Dafeldecker, W.P.; Vallee, B.L. Organ-specific human alcohol dehydrogenase: isolation and characterization of isozymes from testis (1986), Biochem. Biophys. Res. Commun., 134, 1056-1063.
[Woronick 1975] Woronick, C.L. Alcohol dehydrogenase from human liver (1975), Methods Enzymol., 41B, 369-374.
[Wagner 1983] Wagner, F.W.; Burger, A.R.; Vallee, B.L. Kinetic properties of human liver alcohol dehydrogenase: oxidation of alcohols by class I isoenzymes (1983), Biochemistry, 22, 1857-1863.
[Ditlow 1984] Ditlow, C.C.; Holmquist, B.; Morelock, M.M.; Vallee, B.L. Physical and enzymatic properties of a class II alcohol dehydrogenase isozyme of human liver: pi-ADH (1984), Biochemistry, 23, 6363-6368.
[Wagner 1984] Wagner, F.W.; Pares, X.; Holmquist, B.; Vallee, B.L. Physical and enzymatic properties of a class III isozyme of human liver alcohol dehydrogenase: chi-ADH (1984), Biochemistry, 23, 2193-2199.
[Dafeldecker 1981a] Dafeldecker, W.P.; Pares, X.; Vallee, B.L.; Bosron, W.F.; Li, T.K. Simian liver alcohol dehydrogenase: isolation and characterization of isoenzymes from Saimiri sciureus (1981), Biochemistry, 20, 856-861.
[Adolph 1991] Adolph, H.W.; Maurer, P.; Schneider-Bernloehr, H.; Sartorius, C.; Zeppezauer, M. Substrate specificity and stereoselectivity of horse liver alcohol dehydrogenase. Kinetic evaluation of binding and activation parameters controlling the catalytic cycles of unbranched, acyclic secondary alcohols and ketones as substrates of the native and active-site-specific Co(II)-substituted enzyme (1991), Eur. J. Biochem., 201, 615-625.
[Ryzewski 1977] Ryzewski, C.N.; Pietruszko, R. Horse liver alcohol dehydrogenase SS: purification and characterization of the homogenous isoenzyme (1977), Arch. Biochem. Biophys., 183, 73-82.
[Keung 1988] Keung, W.M. A genuine organ specific alcohol dehydrogenase from hamster testes: isolation, characterization and developmental changes (1988), Biochem. Biophys. Res. Commun., 156, 38-45.
[Julia 1987] Julia, P.; Farres, J.; Pares, X. Characterization of three isoenzymes of rat alcohol dehydrogenase. Tissue distribution and physical and enzymatic properties (1987), Eur. J. Biochem., 162, 179-189.
[Kedishvili 1995] Kedishvili, N.Y.; Bosron, W.F.; Stone, C.L.; Hurley, T.D.; Peggs, C.F.; Thomasson, H.R.; Popov, K.M.; Carr, L.G.; Edenberg, H.J.; Li, T.K. Expression and kinetic characterization of recombinant human stomach alcohol dehydrogenase. Active-site amino acid sequence explains substrate specificity copared with liver isozymes (1995), J. Biol. Chem., 270, 3625-3630.
[Nussrallah 1989] Nussrallah, B.A.; Dam, R.; Wagner, F.W. Characterization of Coturnix quail liver alcohol dehydrogenase enzymes (1989), Biochemistry, 28, 6245-6251.
[Rella 1987] Rella, R.; Raia, C.A.; Pensa, M.; Pisani, F.M.; Gambacorta, A.; de Rosa, M.; Rossi, M. A novel archaebacterial NAD+-dependent alcohol dehydrogenase. Purification and properties (1987), Eur. J. Biochem., 167, 475-479.
[Weinhold 1995] Weinhold, E.G.; Benner, S.A. Engineering yeast alcohol dehydrogenase. Replacing Trp54 by Leu broadens substrate specificity (1995), Protein Eng., 8, 457-461.
[Pocker 1996] Pocker, Y.; Li, H. Mechanistic enzymology of liver alcohol dehydrogenase. Kinetic and stereochemical characterization of retinal oxidation and reduction (1996), Adv. Exp.Med. Biol., 6, 331-338.
[Keung 1996] Keung, W.M. Isolation and characterization of three alcohol dehydrogenase isozymes from Syrian golden hamster (1996), Alcohol. Clin. Exp. Res., 20, 213-220.
[Martras 2004a] Martras, S.; Alvarez, R.; Gallego, O.; Dominguez, M.; de Lera, A.R.; Farres, J.; Pares, X. Kinetics of human alcohol dehydrogenase with ring-oxidized retinoids: effect of Tween 80 (2004), Arch. Biochem. Biophys., 430, 210-217.
[Martras 2004b] Martras, S.; Alvarez, R.; Martinez, S.E.; Torres, D.; Gallego, O.; Duester, G.; Farres, J.; de Lera, A.R.; Pares, X. The specificity of alcohol dehydrogenase with cis-retinoids. Activity with 11-cis-retinol and localization in retina (2004), Eur. J. Biochem., 271, 1660-1670.
[Levin 2004] Levin, I.; Meiri, G.; Peretz, M.; Burstein, Y.; Frolow, F. The ternary complex of Pseudomonas aeruginosa alcohol dehydrogenase with NADH and ethylene glycol (2004), Protein Sci., 13, 1547-1556.
[Kazuoka 2007] Kazuoka, T.; Oikawa, T.; Muraoka, I.; Kuroda, S.; Soda, K. A cold-active and thermostable alcohol dehydrogenase of a psychrotorelant from Antarctic seawater, Flavobacterium frigidimaris KUC-1 (2007), Extremophiles, 11, 257-267.
[Raia 1996] Raia, C.A.; Caruso, C.; Marino, M.; Vespa, N.; Rossi, M. Activation of Sulfolobus solfataricus alcohol dehydrogenase by modification of cysteine residue 38 with iodoacetic acid (1996), Biochemistry, 35, 638-647.
[Giordano 1999] Giordano, A.; Cannio, R.; La Cara, F.; Bartolucci, S.; Rossi, M.; Raia, C.A. Asn249Tyr substitution at the coenzyme binding domain activates Sulfolobus solfataricus alcohol dehydrogenase and increases its thermal stability. (1999), Biochemistry, 38, 3043-3054.
[Raia 2001] Raia, C.A.; Giordano, A.; Rossi, M. Alcohol dehydrogenase from Sulfolobus solfataricus (2001), Methods Enzymol., 331, 176-195.
[Pennacchio 2008] Pennacchio, A.; Pucci, B.; Secundo, F.; La Cara, F.; Rossi, M.; Raia, C.A. Purification and characterization of a novel recombinant highly enantioselective short-chain NAD(H)-dependent alcohol dehydrogenase from Thermus thermophilus (2008), Appl. Environ. Microbiol., 74, 3949-3958.
[Cao 2008] Cao, Y.; Liao, L.; Xu, X.W.; Oren, A.; Wang, C.; Zhu, X.F.; Wu, M. Characterization of alcohol dehydrogenase from the haloalkaliphilic archaeon Natronomonas pharaonis (2008), Extremophiles, 12, 471-476.
[Pennacchio 2009] Pennacchio, A.; Esposito, L.; Zagari, A.; Rossi, M.; Raia, C.A. Role of Tryptophan 95 in substrate specificity and structural stability of Sulfolobus solfataricus alcohol dehydrogenase (2009), Extremophiles, 13, 751-761.
[Devi 2009] Devi, P.G.; Chakraborty, P.K.; Dasgupta, D. Inhibition of a Zn(II)-containing enzyme, alcohol dehydrogenase, by anticancer antibiotics, mithramycin and chromomycin A3 (2009), J. Biol. Inorg. Chem., 14, 347-359.
[Pennacchio 2013a] Pennacchio, A.; Sannino, V.; Sorrentino, G.; Rossi, M.; Raia, C.A.; Esposito, L. Biochemical and structural characterization of recombinant short-chain NAD(H)-dependent dehydrogenase/reductase from Sulfolobus acidocaldarius highly enantioselective on diaryl diketone benzil (2013), Appl. Microbiol. Biotechnol., 97, 3949-3964.
[Pennacchio 2010a] Pennacchio, A.; Giordano, A.; Pucci, B.; Rossi, M.; Raia, C.A. Biochemical characterization of a recombinant short-chain NAD(H)-dependent dehydrogenase/reductase from Sulfolobus acidocaldarius (2010), Extremophiles, 14, 193-204.
[Suwannarangsee 2012] Suwannarangsee, S.; Kim, S.; Kim, O.C.; Oh, D.B.; Seo, J.W.; Kim, C.H.; Rhee, S.K.; Kang, H.A.; Chulalaksananukul, W.; Kwon, O. Characterization of alcohol dehydrogenase 3 of the thermotolerant methylotrophic yeast Hansenula polymorpha (2012), Appl. Microbiol. Biotechnol., 96, 697-709.
[Zhou 2013] Zhou, S.; Zhang, S.C.; Lai, D.Y.; Zhang, S.L.; Chen, Z.M. Biocatalytic characterization of a short-chain alcohol dehydrogenase with broad substrate specificity from thermophilic Carboxydothermus hydrogenoformans (2013), Biotechnol. Lett., 35, 359-365.
[Cederlund 2011] Cederlund, E.; Hedlund, J.; Hjelmqvist, L.; Jonsson, A.; Shafqat, J.; Norin, A.; Keung, W.M.; Persson, B.; Joernvall, H. Characterization of new medium-chain alcohol dehydrogenases adds resolution to duplications of the class I/III and the sub-class I genes (2011), Chem. Biol. Interact., 191, 8-13.
[Giersberg 2012] Giersberg, M.; Degelmann, A.; Bode, R.; Piontek, M.; Kunze, G. Production of a thermostable alcohol dehydrogenase from Rhodococcus ruber in three different yeast species using the Xplor2 transformation/expression platform (2012), J. Ind. Microbiol. Biotechnol., 39, 1385-1396.
[Pennacchio 2013b] Pennacchio, A.; Rossi, M.; Raia, C.A. Synthesis of cinnamyl alcohol from cinnamaldehyde with Bacillus stearothermophilus alcohol dehydrogenase as the isolated enzyme and in recombinant E. coli cells (2013), Appl. Biochem. Biotechnol., 170, 1482-1490.
[Extance 2013] Extance, J.; Crennell, S.J.; Eley, K.; Cripps, R.; Hough, D.W.; Danson, M.J. Structure of a bifunctional alcohol dehydrogenase involved in bioethanol generation in Geobacillus thermoglucosidasius (2013), Acta Crystallogr. Sect. D, 69, 2104-2115.
[Wu 2013] Wu, X.; Zhang, C.; Orita, I.; Imanaka, T.; Fukui, T.; Xing, X.H. Thermostable alcohol dehydrogenase from Thermococcus kodakarensis KOD1 for enantioselective bioconversion of aromatic secondary alcohols (2013), Appl. Environ. Microbiol., 79, 2209-2217.
[Ying 2014] Ying, X.; Wang, Y.; Xiong, B.; Wu, T.; Xie, L.; Yu, M.; Wang, Z. Characterization of an allylic/benzyl alcohol dehydrogenase from Yokenella sp. strain WZY002, an organism potentially useful for the synthesis of alpha,beta-unsaturated alcohols from allylic aldehydes and ketones (2014), Appl. Environ. Microbiol., 80, 2399-2409.
[Kirmair 2015] Kirmair, L.; Seiler, D.L.; Skerra, A. Stability engineering of the Geobacillus stearothermophilus alcohol dehydrogenase and application for the synthesis of a polyamide 12 precursor (2015), Appl. Microbiol. Biotechnol., 99, 10501-10513.
[Liang 2014] Liang, J.J.; Zhang, M.L.; Ding, M.; Mai, Z.M.; Wu, S.X.; Du, Y.; Feng, J.X. Alcohol dehydrogenases from Kluyveromyces marxianus: heterologous expression in Escherichia coli and biochemical characterization (2014), BMC Biotechnol., 14, 45.
[Meadows 2014] Meadows, C.W.; Tsang, J.E.; Klinman, J.P. Picosecond-resolved fluorescence studies of substrate and cofactor-binding domain mutants in a thermophilic alcohol dehydrogenase uncover an extended network of communication (2014), J. Am. Chem. Soc., 136, 14821-14833.
[Nagel 2013] Nagel, Z.D.; Cun, S.; Klinman, J.P. Identification of a long-range protein network that modulates active site dynamics in extremophilic alcohol dehydrogenases (2013), J. Biol. Chem., 288, 14087-14097.
[Takeda 2014] Takeda, M.; Anamizu, S.; Motomatsu, S.; Chen, X.; Thapa Chhetri, R. Identification and characterization of a mycobacterial NAD+-dependent alcohol dehydrogenase with superior reduction of diacetyl to (S)-acetoin (2014), Biosci. Biotechnol. Biochem., 78, 1879-1886.
[Wang 2017] Wang, H.; Xiao, D.; Zhou, C.; Wang, L.; Wu, L.; Lu, Y.; Xiang, Q.; Zhao, K.; Li, X.; Ma, M. YLL056C from Saccharomyces cerevisiae encodes a novel protein with aldehyde reductase activity (2017), Appl. Microbiol. Biotechnol., 101, 4507-4520.
[Tsuji 2016b] Tsuji, K.; Yoon, K.S.; Ogo, S. Biochemical characterization of a bifunctional acetaldehyde-alcohol dehydrogenase purified from a facultative anaerobic bacterium Citrobacter sp. S-77 (2016), J. Biosci. Bioeng., 121, 253-258 .
[Campbell 2010] Campbell, E.; Wheeldon, I.; Banta, S. Broadening the cofactor specificity of a thermostable alcohol dehydrogenase using rational protein design introduces novel kinetic transient behavior (2010), Biotechnol. Bioeng., 107, 763-774 .
[Solanki 2017] Solanki, K.; Abdallah, W.; Banta, S. Engineering the cofactor specificity of an alcohol dehydrogenase via single mutations or insertions distal to the 2'-phosphate group of NADP(H) (2017), Protein Eng. Des. Sel., 30, 373-380 .
[Huang 2018] Huang, L.; Sayoga, G.; Hollmann, F.; Kara, S. Horse liver alcohol dehydrogenase-catalyzed oxidative lactamization of amino alcohols (2018), ACS Catal., 8, 8680-8684 .
[Dumont 2018] Dumont, S.; Bykova, N.V.; Khaou, A.; Besserour, Y.; Dorval, M.; Rivoal, J. Arabidopsis thaliana alcohol dehydrogenase is differently affected by several redox modifications (2018), PLoS ONE, 13, e0204530 .
[Ashraf 2017b] Ashraf, R.; Rashid, N.; Basheer, S.; Aziz, I.; Akhtar, M. Glutathione-dependent formaldehyde dehydrogenase homolog from Bacillus subtilis strain R5 is a propanol-preferring alcohol dehydrogenase (2017), Biochemistry, 82, 13-23 .
[Ouyang 2021] Ouyang, Y.; Li, Q.; Kuang, X.; Wang, H.; Wu, J.; Ayepa, E.; Chen, H.; Abrha, G.; Zhang, Z.; Li, X.; Ma, M. YMR152W from Saccharomyces cerevisiae encoding a novel aldehyde reductase for detoxification of aldehydes derived from lignocellulosic biomass (2021), J. Biosci. Bioeng., 131, 39-46 .
[Liu 2009] Liu, X.; Dong, Y.; Zhang, J.; Zhang, A.; Wang, L.; Feng, L. Two novel metal-independent long-chain alkyl alcohol dehydrogenases from Geobacillus thermodenitrificans NG80-2 (2009), Microbiology, 155, 2078-2085 .